Siroheme biosynthesis in Salmonella agona (strain SL483)

Class: Porphyrin-containing compound metabolism

Sub-pathway: precorrin-2 from uroporphyrinogen III
Step 1 of 1: Siroheme synthase, gene cysG (SeAg_B3675), UniProt B5F8J0, EC 2.1.1.107, 1.3.1.76, 4.99.1.4
  uroporphyrinogen III + 2 S-adenosyl-L-methionine = precorrin-2 + 2 S-adenosyl-L-homocysteine + H(+) [RHEA:32459]
  precorrin-2 + NAD(+) = sirohydrochlorin + NADH + 2 H(+) [RHEA:15613]
  siroheme + 2 H(+) = sirohydrochlorin + Fe(2+) [RHEA:24360]
  Evidence for the pathway: by sequence model

Sub-pathway: sirohydrochlorin from precorrin-2
Step 1 of 1: Siroheme synthase, gene cysG (SeAg_B3675), UniProt B5F8J0, EC 2.1.1.107, 1.3.1.76, 4.99.1.4
  uroporphyrinogen III + 2 S-adenosyl-L-methionine = precorrin-2 + 2 S-adenosyl-L-homocysteine + H(+) [RHEA:32459]
  precorrin-2 + NAD(+) = sirohydrochlorin + NADH + 2 H(+) [RHEA:15613]
  siroheme + 2 H(+) = sirohydrochlorin + Fe(2+) [RHEA:24360]
  Evidence for the pathway: by sequence model

Sub-pathway: siroheme from sirohydrochlorin
Step 1 of 1: Siroheme synthase, gene cysG (SeAg_B3675), UniProt B5F8J0, EC 2.1.1.107, 1.3.1.76, 4.99.1.4
  uroporphyrinogen III + 2 S-adenosyl-L-methionine = precorrin-2 + 2 S-adenosyl-L-homocysteine + H(+) [RHEA:32459]
  precorrin-2 + NAD(+) = sirohydrochlorin + NADH + 2 H(+) [RHEA:15613]
  siroheme + 2 H(+) = sirohydrochlorin + Fe(2+) [RHEA:24360]
  Evidence for the pathway: by sequence model
